Caption: Model summarizing EGFR trafficking pathways. Ligand-activated receptors are internalized from clathrin-coated pits via an interaction with Grb2 (1), and subsequently diverted away from a constitutive actin-dependent recycling pathway through their recognition by HRS and other early ubiquitin-binding ESCRT subunits (2). Degradative MVB sorting is regulated by a subset of the ESCRT machinery (3), including accessory proteins such as UBPY that facilitate EGFR transfer from ubiquitin-binding ESCRT machinery to ESCRT-III (4). A putative retention factor (purple triangle) restrains EGFR from being diverted away from nascent ILVs to the ubiquitin-independent recycling pathway. Stress-exposed EGFRs are internalized via a p38-MAPK-dependent interaction with the AP-2 clathrin adaptor (5), followed by sustained signaling in non-degradative MVBs via a mechanism requiring WASH (6) and Alix (7). Stress-exposed EGFRs subsequently recycle back to plasma membrane following p38-MAPK inactivation (8). Ligand-activated EGFR signaling also regulates endocytic trafficking of unliganded receptor monomers downstream of non-canonical p38-MAPK-dependent phosphorylation. It is not currently known if this pathway involves the same non-degradative MVB sorting mechanism described for stress-exposed EGFRs.
Paper: Role of EGF Receptor Regulatory Networks in the Host Response to Viral Infections. Cathleen R. Carlin. Front Cell Infect Microbiol. 2021;11:820355. PMC8785968, F1
Pathway figure: EGF Receptor Regulatory Networks in the Host Response to Viral Infections
